ferrocene
Rattus norvegicus, Comparative Toxicogenomics Database, MeSH C004998

Interactions in context:
- [ferrocene results in increased abundance of Iron] which results in decreased expression of CAT protein (PMID 20100038)
- [ferrocene results in increased abundance of Iron] which results in increased expression of GPT protein (PMID 20100038)

Effects on cell and tissue processes:
- [ferrocene results in increased abundance of Iron] which results in increased DNA catabolic process, endonucleolytic, in Serum (PMID 20100038)
- [[ferrocene results in increased abundance of Iron] which results in increased DNA catabolic process, endonucleolytic] which results in increased abundance of 8-Hydroxy-2'-Deoxyguanosine, in Serum (PMID 20100038)
- [ferrocene results in increased abundance of Iron] which affects glutathione metabolic process, in Serum (PMID 20100038)
- [[ferrocene results in increased abundance of Iron] which affects glutathione metabolic process] which results in increased abundance of Glutathione, in Serum (PMID 20100038)
- alpha-Tocopherol inhibits the reaction [[[ferrocene results in increased abundance of Iron] which affects L-ascorbic acid metabolic process] which results in decreased abundance of Ascorbic Acid], in Serum (PMID 20100038)
- [ferrocene results in increased abundance of Iron] which affects L-ascorbic acid metabolic process, in Serum (PMID 20100038)
- [[ferrocene results in increased abundance of Iron] which affects L-ascorbic acid metabolic process] which results in decreased abundance of Ascorbic Acid, in Serum (PMID 20100038)
